Pathway figure: Model depicting Dcp1-mediated translational repression in endotoxin-tolerant cells
Paper: Processing Body Formation Limits Proinflammatory Cytokine Synthesis in Endotoxin-Tolerant Monocytes and Murine Septic Macrophages. Clara McClure, et al. J Innate Immun. ;7(6):572-583. PMC4618041, Fig. 7
Text mining of the figure suggests these Homo sapiens genes: TLR4, RBM4, AGO2

Caption: A model depicting Dcp1-mediated translational repression in endotoxin-tolerant cells. Based on our present and previous findings, LPS stimulation in endotoxin-tolerant cells elevates miR-146a, which inactivates p38 MAPK. In the absence of activated p38, RBM4 accumulates in the cytosol in an unphosphorylated form, where it binds Ago2 and Dcp1 and forms a translational repressor complex at the target mRNA, which will then be deposited into p-bodies where translation repression occurs. Note RBM4 phosphorylation is disrupted in tolerant cells due to induction of the MAPK phosphatase MKP-1, which is controlled by miR-146a [, ]. Not shown is the RelB-induced cytokine gene transcription repression pathway, which is also induced in parallel as described in the first paragraph of Results.
